Reaction: 2 5'-deoxyadenosine (MNXM1103313) + 7,8-didemethyl-8-hydroxy-5-deazariboflavin (MNXM1364187) + 2 H(+) (MNXM1) + oxalate (MNXM291) + NH4(+) (MNXM729302) + 2 L-methionine (MNXM738804) = 2 S-adenosyl-L-methionine (MNXM1363767) + 4--1-D-Ribitylamino-5-aminouracil (MNXM1371814) + 3-(4-hydroxyphenyl)pyruvate (MNXM153) + H2O (WATER)
Mass and charge balanced.
Compounds:
- 5'-deoxyadenosine (MNXM1103313; chebi:17319), C10H13N5O3, charge 0, SMILES C[C@H]1O[C@@H](N2C=NC3=C2N=CN=C3N)[C@H](O)[C@@H]1O
- 7,8-didemethyl-8-hydroxy-5-deazariboflavin (MNXM1364187; chebi:43034), C16H17N3O7, charge 0, SMILES O=C1N=C2C(=CC3=CC=C(O)C=C3N2C[C@H](O)[C@H](O)[C@H](O)CO)C(=O)N1
- H(+) (MNXM1; mnx:PROTON), H, charge 1, SMILES [H+]
- oxalate (MNXM291; chebi:30623), C2O4, charge -2, SMILES O=C([O-])C(=O)[O-]
- NH4(+) (MNXM729302; chebi:28938), H4N, charge 1, SMILES [H][N+]([H])([H])[H]
- L-methionine (MNXM738804; chebi:57844), C5H11NO2S, charge 0, SMILES CSCC[C@H]([NH3+])C(=O)[O-]
- S-adenosyl-L-methionine (MNXM1363767; chebi:59789), C15H23N6O5S, charge 1, SMILES C[S+](CC[C@H]([NH3+])C(=O)[O-])C[C@H]1O[C@@H](N2C=NC3=C2N=CN=C3N)[C@H](O)[C@@H]1O
- 4--1-D-Ribitylamino-5-aminouracil (MNXM1371814; seedM:cpd02882), C9H16N4O6, charge 0, SMILES NC1C(=O)NC(=O)N=C1NC[C@H](O)[C@H](O)[C@H](O)CO
- 3-(4-hydroxyphenyl)pyruvate (MNXM153; chebi:36242), C9H7O4, charge -1, SMILES O=C([O-])C(=O)CC1=CC=C(O)C=C1
- H2O (WATER; mnx:WATER), H2O, charge 0, SMILES [H]O[H]

The same reaction in each source database:
- ModelSEED: H2O + 2 S-Adenosyl-L-methionine + p-hydroxyphenylpyruvate + 4--1-D-Ribitylamino-5-aminouracil = NH3 + 2 L-Methionine + 3 H+ + Oxalate + 2 5'-Deoxyadenosine + 7,8-didemethyl-8-hydroxy-5-deazariboflavin

Names: 4-hydroxyphenylpyruvate:5-amino-6-(D-ribitylamino)uracil 4-hydroxybenzyltransferase; 5-amino-6-(D-ribitylamino)uracil:4-hydroxyphenylpyruvate, 4-methylphenol transferase; 7,8-didemethyl-8-hydroxy-5-deazariboflavin synthase; FO synthase; R09396
EC numbers: 2.5.1.77 (Transferred entry: 2.5.1.147 and 4.3.1.32)
Source identifiers: ModelSEED rxn16233
MetaNetX MNXR173692
